SGOL1: innate immunity interactions
Curated in InnateDB. Organism: Homo sapiens.

SGOL1 interacts with ELAVL1 (physical association; SGOL1 rna). anti bait coimmunoprecipitation, epithelial cell, cervical cancer cell line, PMID 19322201